Htt, Neat1, Abhd11os mouse PMID:30391555
GO-CAM causal activity model. Organism: Mus musculus.

Activities:
1. activity of Htt [mutant phenotype: PMID 30391555]
   occurs in: medium spiny neuron [PMID 30391555]
   is causally upstream of or within step 2 (gene expression) [mutant phenotype: PMID 30391555]

2. gene expression
   input: Neat1 [PMID 30391555]; Abhd11os [PMID 30391555]

3. activity of Neat1 [mutant phenotype: PMID 30391555]
   occurs in: paraspeckles [PMID 30391555]
   is causally upstream of or within organelle assembly [mutant phenotype: PMID 30391555]

4. activity of Neat1 [direct assay: PMID 30391555]
   occurs in: intracellular anatomical structure [PMID 30391555]

5. activity of Abhd11os [direct assay: PMID 30391555]
   occurs in: intracellular anatomical structure [PMID 30391555]

6. activity of Neat1 [direct assay: PMID 30391555]
   occurs in: striatum neuron [PMID 30391555]

7. activity of Abhd11os [direct assay: PMID 30391555]
   occurs in: striatum neuron [PMID 30391555]

8. activity of Abhd11os [direct assay: PMID 30391555]
   occurs in: medium spiny neuron [PMID 30391555]

9. activity of Neat1 [direct assay: PMID 30391555]
   occurs in: medium spiny neuron [PMID 30391555]

10. activity of Neat1 [direct assay: PMID 30391555]
   occurs in: nucleus [PMID 30391555]

Gene products: Abhd11os, Htt, Neat1